EC 2.4.1.139: maltose synthase

Class: Transferases (EC 2.-.-.-) > Glycosyltransferases (EC 2.4.-.-) > Hexosyltransferases (EC 2.4.1.-)
Reaction catalysed:
- 2 alpha-D-glucose 1-phosphate + H2O = D-maltose + 2 phosphate
Rhea reactions: 2 alpha-D-glucose 1-phosphate + H2O = D-maltose + 2 phosphate (RHEA:22320)
Comments:
- Neither free phosphate nor maltose 1-phosphate is an intermediate in the reaction.
